# Fur regulon

Organism: Caulobacter crescentus NA1000
Source: CollecTF

Repressed targets (2):
- CCNA_03155, PepSY-associated transmembrane protein: site ATTGCAATTCGTTCTCAAGTAAG at NC_011916.1:3311236-3311258, Beta-gal reporter assay, DNA-array expression analysis, EMSA, Motif-discovery, PMID 23941329
- CCNA_00028, TonB-dependent receptor: site ATTGCGACGGCGCCGCAAC at NC_011916.1:32726-32744, Beta-gal reporter assay, EMSA, PSSM site search, PMID 19520766; site GATAAGAACGCCTCGCAAT at NC_011916.1:32704-32722, Beta-gal reporter assay, EMSA, PSSM site search, PMID 19520766; site ATTGCGAATAATTATCATT at NC_011916.1:32742-32760, Beta-gal reporter assay, EMSA, PSSM site search, PMID 19520766; site CAGGCGAACGGCTCTGAAA at NC_011916.1:32859-32877, Beta-gal reporter assay, EMSA, PSSM site search, PMID 19520766

Regulator gene: A0A0H3C2M1, ferric uptake regulation protein
